EC 6.5.1.2: DNA ligase (NAD(+)) (part 1 of 2)

Reaction catalysed:
- NAD(+) + (deoxyribonucleotide)n-3'-hydroxyl + 5'-phospho-(deoxyribonucleotide)m = (deoxyribonucleotide)n+m + AMP + beta-nicotinamide D-nucleotide
Other names: DNA joinase; DNA repair enzyme; polydeoxyribonucleotide synthase (NAD(+)); polydeoxyribonucleotide synthase (NAD+); polynucleotide ligase (NAD(+)); polynucleotide ligase (NAD+)
Comments:
- The enzyme, typically found in bacteria, catalyzes the ligation of DNA strands with 3'-hydroxyl and 5'-phosphate termini, forming a phosphodiester and sealing certain types of single-strand breaks in duplex DNA.
- Catalysis occurs by a three-step mechanism, starting with the activation of the enzyme by NAD(+), forming a phosphoramide bond between adenylate and a lysine residue.
- The adenylate group is then transferred to the 5'-phosphate terminus of the substrate, forming the capped structure 5'-(5'-diphosphoadenosine)-[DNA].
- Finally, the enzyme catalyzes a nucleophilic attack of the 3'-OH terminus on the capped terminus, which results in formation of the phosphodiester bond and release of the adenylate.
- RNA can also act as substrate, to some extent. cf. EC 6.5.1.1, EC 6.5.1.6 and EC 6.5.1.7.
Class: Ligases (EC 6.-.-.-) > Forming phosphoric ester bonds (EC 6.5.-.-) > Forming phosphoric ester bonds (EC 6.5.1.-)
Cofactors recorded on its proteins: Mg(2+) (804), Mn(2+) (801)

Swiss-Prot proteins (876 in 801 organisms):
- Acanthamoeba polyphaga mimivirus (APMV): MIMI_R303 (Q5UPZ0)
- Acaryochloris marina (strain MBIC 11017): ligA (B0C308)
- Acetivibrio thermocellus (strain ATCC 27405 / DSM 1237 / JCM 9322 / NBRC 103400 / NCIMB 10682 / NRRL B-4536 / VPI 7372) (Clostridium thermocellum): ligA (A3DE88)
- Acholeplasma laidlawii (strain PG-8A): ligA (A9NHW0)
- Acidiphilium cryptum (strain JF-5): ligA (A5FWJ5)
- Acidithiobacillus ferrooxidans (strain ATCC 23270 / DSM 14882 / CIP 104768 / NCIMB 8455) (Ferrobacillus ferrooxidans (strain ATCC 23270)): ligA (B7J653)
- Acidithiobacillus ferrooxidans (strain ATCC 53993 / BNL-5-31) (Leptospirillum ferrooxidans (ATCC 53993)): ligA (B5EP61)
- Acidobacterium capsulatum (strain ATCC 51196 / DSM 11244 / BCRC 80197 / JCM 7670 / NBRC 15755 / NCIMB 13165 / 161): ligA (C1F7S7)
- Acidothermus cellulolyticus (strain ATCC 43068 / DSM 8971 / 11B): ligA (A0LSQ7)
- Acidovorax ebreus (strain TPSY) (Diaphorobacter sp. (strain TPSY)): ligA (B9MIW4)
- Acidovorax sp. (strain JS42): ligA (A1W7N4)
- Acinetobacter baumannii (strain AB0057): ligA (B7I790)
- Acinetobacter baumannii (strain AB307-0294): ligA (B7GZ71)
- Acinetobacter baumannii (strain ACICU): ligA (B2HUJ5)
- Acinetobacter baumannii (strain ATCC 17978 / DSM 105126 / CIP 53.77 / LMG 1025 / NCDC KC755 / 5377): ligA (A3M2U3)
- Acinetobacter baumannii (strain AYE): ligA (B0V8E4)
- Acinetobacter baumannii (strain SDF): ligA (B0VU02)
- Acinetobacter baylyi (strain ATCC 33305 / BD413 / ADP1): ligA (Q6FDW0)
- Actinobacillus pleuropneumoniae serotype 3 (strain JL03): ligA (B0BQN6)
- Actinobacillus pleuropneumoniae serotype 5b (strain L20): ligA (A3N1V2)
- Actinobacillus pleuropneumoniae serotype 7 (strain AP76): ligA (B3H275)
- Actinobacillus succinogenes (strain ATCC 55618 / DSM 22257 / CCUG 43843 / 130Z): ligA (A6VR16)
- Aeromonas hydrophila subsp. hydrophila (strain ATCC 7966 / DSM 30187 / BCRC 13018 / CCUG 14551 / JCM 1027 / KCTC 2358 / NCIMB 9240 / NCTC 8049): ligA (A0KHL9)
- Aeromonas salmonicida (strain A449): ligA (A4SKA6)
- Afipia carboxidovorans (strain ATCC 49405 / DSM 1227 / KCTC 32145 / OM5) (Oligotropha carboxidovorans): ligA (B6JB45)
- Agrobacterium fabrum (strain C58 / ATCC 33970) (Agrobacterium tumefaciens (strain C58)): ligA (A9CIB3)
- Akkermansia muciniphila (strain ATCC BAA-835 / DSM 22959 / JCM 33894 / BCRC 81048 / CCUG 64013 / CIP 107961 / Muc): ligA (B2UL69)
- Albidiferax ferrireducens (strain ATCC BAA-621 / DSM 15236 / T118) (Rhodoferax ferrireducens): ligA (Q21WC8)
- Alcanivorax borkumensis (strain ATCC 700651 / DSM 11573 / NCIMB 13689 / SK2): ligA (Q0VR01)
- Aliarcobacter butzleri (strain RM4018) (Arcobacter butzleri): ligA (A8ETQ3)
- Aliivibrio fischeri (strain ATCC 700601 / ES114) (Vibrio fischeri): ligA (Q5E3L1)
- Aliivibrio fischeri (strain MJ11) (Vibrio fischeri): ligA (B5FGU7)
- Aliivibrio salmonicida (strain LFI1238) (Vibrio salmonicida (strain LFI1238)): ligA (B6EJQ6)
- Alkalilimnicola ehrlichii (strain ATCC BAA-1101 / DSM 17681 / MLHE-1): ligA (Q0AAV2)
- Alkaliphilus metalliredigens (strain QYMF): ligA (A6TLU4)
- Alkaliphilus oremlandii (strain OhILAs) (Clostridium oremlandii (strain OhILAs)): ligA (A8MLJ8)
- Amoebophilus asiaticus (strain 5a2): ligA (C3L496)
- Anaeromyxobacter dehalogenans (strain 2CP-C): ligA (Q2INT9)
- Anaeromyxobacter dehalogenans (strain ATCC BAA-258 / DSM 21875 / 2CP-1): ligA (B8JD56)
- Anaeromyxobacter sp. (strain Fw109-5): ligA (A7H8A2)
- Anaeromyxobacter sp. (strain K): ligA (B4UDH6)
- Anaplasma marginale (strain Florida): ligA (B9KHN8)
- Anaplasma marginale (strain St. Maries): ligA (Q5PBN8)
- Anaplasma phagocytophilum (strain HZ): ligA (Q2GLI8)
- Anoxybacillus flavithermus (strain DSM 21510 / WK1): ligA (B7GFV1)
- Aquifex aeolicus (strain VF5): ligA (O66880)
- Aromatoleum aromaticum (strain DSM 19018 / LMG 30748 / EbN1) (Azoarcus sp. (strain EbN1)): ligA (Q5NYU3)
- Arthrobacter sp. (strain FB24): ligA (A0JUH2)
- Aster yellows witches'-broom phytoplasma (strain AYWB): ligA (Q2NJF5)
- Azoarcus olearius: ligA (A1K713)
- Azobacteroides pseudotrichonymphae genomovar. CFP2: ligA (B6YRR9)
- Azorhizobium caulinodans (strain ATCC 43989 / DSM 5975 / JCM 20966 / LMG 6465 / NBRC 14845 / NCIMB 13405 / ORS 571): ligA (A8IGY0)
- Azotobacter vinelandii (strain DJ / ATCC BAA-1303): ligA (C1DN27), ligB (C1DIC2)
- Bacillus anthracis: ligA (Q81ZG1)
- Bacillus anthracis (strain A0248): ligA (C3PBP1)
- Bacillus anthracis (strain CDC 684 / NRRL 3495): ligA (C3L543)
- Bacillus cereus (strain 03BB102): ligA (C1EV74)
- Bacillus cereus (strain AH187): ligA (B7HSW5)
- Bacillus cereus (strain AH820): ligA (B7JM96)
- Bacillus cereus (strain ATCC 10987 / NRS 248): ligA (Q73EM3)
- Bacillus cereus (strain ATCC 14579 / DSM 31 / CCUG 7414 / JCM 2152 / NBRC 15305 / NCIMB 9373 / NCTC 2599 / NRRL B-3711): ligA (Q81IP2)
- Bacillus cereus (strain B4264): ligA (B7H4U8)
- Bacillus cereus (strain G9842): ligA (B7IUW5)
- Bacillus cereus (strain Q1): ligA (B9J1L6)
- Bacillus cereus (strain ZK / E33L): ligA (Q63GS3)
- Bacillus cytotoxicus (strain DSM 22905 / CIP 110041 / 391-98 / NVH 391-98): ligA (A7GKJ1)
- Bacillus licheniformis (strain ATCC 14580 / DSM 13 / JCM 2505 / CCUG 7422 / NBRC 12200 / NCIMB 9375 / NCTC 10341 / NRRL NRS-1264 / Gibson 46): ligA (Q65MR2)
- Bacillus mycoides (strain KBAB4) (Bacillus weihenstephanensis): ligA (A9VRG3)
- Bacillus pumilus (strain SAFR-032): ligA (A8FAQ1)
- Bacillus subtilis (strain 168): ligA (O31498)
- Bacillus thuringiensis (strain Al Hakam): ligA (A0R906)
- Bacillus thuringiensis subsp. konkukian (strain 97-27): ligA (Q6HP94)
- Bacillus velezensis (strain DSM 23117 / BGSC 10A6 / LMG 26770 / FZB42) (Bacillus amyloliquefaciens subsp. plantarum): ligA (A7Z261)
- Bacteroides fragilis (strain ATCC 25285 / DSM 2151 / CCUG 4856 / JCM 11019 / LMG 10263 / NCTC 9343 / Onslow / VPI 2553 / EN-2): ligA (Q5LCI0)
- Bacteroides fragilis (strain YCH46): ligA (Q64TM7)
- Bacteroides thetaiotaomicron (strain ATCC 29148 / DSM 2079 / JCM 5827 / CCUG 10774 / NCTC 10582 / VPI-5482 / E50): ligA (Q8A9C1)
- Bartonella bacilliformis (strain ATCC 35685 / KC583 / Herrer 020/F12,63): ligA (A1UTB5)
- Bartonella henselae (strain ATCC 49882 / DSM 28221 / CCUG 30454 / Houston 1) (Rochalimaea henselae): ligA (Q6G2R5)
- Bartonella quintana (strain Toulouse) (Rochalimaea quintana): ligA (Q6FZ81)
- Bartonella tribocorum (strain DSM 28219 / CCUG 45778 / CIP 105476 / IBS 506): ligA (A9IW95)
- Baumannia cicadellinicola subsp. Homalodisca coagulata: ligA (Q1LU20)
- Bdellovibrio bacteriovorus (strain ATCC 15356 / DSM 50701 / NCIMB 9529 / HD100): ligA (Q6MRL9)
- Beijerinckia indica subsp. indica (strain ATCC 9039 / DSM 1715 / NCIMB 8712): ligA (B2IGH4)
- Bifidobacterium adolescentis (strain ATCC 15703 / DSM 20083 / NCTC 11814 / E194a): ligA (A1A200)
- Bifidobacterium animalis subsp. lactis (strain AD011): ligA (B8DU32)
- Bifidobacterium longum (strain DJO10A): ligA (B3DPR8)
- Bifidobacterium longum (strain NCC 2705): ligA (Q8G830)
- Bifidobacterium longum subsp. infantis (strain ATCC 15697 / DSM 20088 / JCM 1222 / NCTC 11817 / S12): ligA (B7GPV4)
- Blochmanniella floridana: ligA (Q7VRU2)
- Blochmanniella pennsylvanica (strain BPEN): ligA (Q492G5)
- Bordetella avium (strain 197N): ligA (Q2KUU5)
- Bordetella bronchiseptica (strain ATCC BAA-588 / NCTC 13252 / RB50) (Alcaligenes bronchisepticus): ligA (Q7WCJ7)
- Bordetella parapertussis (strain 12822 / ATCC BAA-587 / NCTC 13253): ligA (Q7W0T4)
- Bordetella pertussis (strain Tohama I / ATCC BAA-589 / NCTC 13251): ligA (Q7VRX7)
- Bordetella petrii (strain ATCC BAA-461 / DSM 12804 / CCUG 43448 / CIP 107267 / Se-1111R): ligA (A9II69)
- Borrelia duttonii (strain Ly): ligA (B5RMA6)
- Borrelia garinii subsp. bavariensis (strain ATCC BAA-2496 / DSM 23469 / PBi) (Borreliella bavariensis): ligA (Q660X2)
- Borrelia hermsii (strain HS1 / DAH): ligA (B2S0Q2)
- Borrelia recurrentis (strain A1): ligA (B5RPQ2)
- Borrelia turicatae (strain 91E135): ligA (A1QZY4)
- Borreliella afzelii (strain PKo) (Borrelia afzelii): ligA (Q0SMV7)
- Borreliella burgdorferi (strain ATCC 35210 / DSM 4680 / CIP 102532 / B31) (Borrelia burgdorferi): ligA (O51502)
- Borreliella burgdorferi (strain ZS7) (Borrelia burgdorferi): ligA (B7J2B3)
- Brachyspira hyodysenteriae (strain ATCC 49526 / WA1): ligA (C0QVE5)
- Bradyrhizobium diazoefficiens (strain JCM 10833 / BCRC 13528 / IAM 13628 / NBRC 14792 / USDA 110): ligA (Q89FV8)
- Bradyrhizobium sp. (strain BTAi1 / ATCC BAA-1182): ligA (A5EPJ2)
- Bradyrhizobium sp. (strain ORS 278): ligA (A4YZJ3)
- Brevibacillus brevis (strain 47 / JCM 6285 / NBRC 100599): ligA (C0Z4D6)
- Brucella abortus (strain 2308): ligA (Q2YLZ6)
- Brucella abortus (strain S19): ligA (B2S6P4)
- Brucella abortus biovar 1 (strain 9-941): ligA (Q57C89)
- Brucella anthropi (strain ATCC 49188 / DSM 6882 / CCUG 24695 / JCM 21032 / LMG 3331 / NBRC 15819 / NCTC 12168 / Alc 37) (Ochrobactrum anthropi): ligA (A6WZR6)
- Brucella canis (strain ATCC 23365 / NCTC 10854 / RM-666): ligA (A9M679)
- Brucella melitensis biotype 1 (strain ATCC 23456 / CCUG 17765 / NCTC 10094 / 16M): ligA (Q8YI56)
- Brucella melitensis biotype 2 (strain ATCC 23457): ligA (C0RE59)
- Brucella ovis (strain ATCC 25840 / 63/290 / NCTC 10512): ligA (A5VRG5)
- Brucella suis (strain ATCC 23445 / NCTC 10510): ligA (B0CHK8)
- Brucella suis biovar 1 (strain 1330): ligA (Q8FZQ3)
- Buchnera aphidicola subsp. Acyrthosiphon pisum (strain 5A): ligA (B8D8M5)
- Buchnera aphidicola subsp. Acyrthosiphon pisum (strain APS) (Acyrthosiphon pisum symbiotic bacterium): ligA (P57172)
- Buchnera aphidicola subsp. Acyrthosiphon pisum (strain Tuc7): ligA (B8D6X9)
- Buchnera aphidicola subsp. Baizongia pistaciae (strain Bp): ligA (Q89B02)
- Buchnera aphidicola subsp. Cinara cedri (strain Cc): ligA (Q058C9)
- Burkholderia ambifaria (strain ATCC BAA-244 / DSM 16087 / CCUG 44356 / LMG 19182 / AMMD) (Burkholderia cepacia (strain AMMD)): ligA (Q0BE10)
- Burkholderia ambifaria (strain MC40-6): ligA (B1YSH2)
- Burkholderia cenocepacia (strain ATCC BAA-245 / DSM 16553 / LMG 16656 / NCTC 13227 / J2315 / CF5610) (Burkholderia cepacia (strain J2315)): ligA (B4ECN6)
- Burkholderia cenocepacia (strain HI2424): ligA (A0K8E8)
- Burkholderia lata (strain ATCC 17760 / DSM 23089 / LMG 22485 / NCIMB 9086 / R18194 / 383): ligA (Q39F38)
- Burkholderia mallei (strain ATCC 23344): ligA (Q62JB9)
- Burkholderia mallei (strain NCTC 10229): ligA (A2SB66)
- Burkholderia mallei (strain NCTC 10247): ligA (A3MKU9)
- Burkholderia mallei (strain SAVP1): ligA (A1V575)
- Burkholderia multivorans (strain ATCC 17616 / 249): ligA (A9AIK9)
- Burkholderia orbicola (strain AU 1054): ligA (Q1BHI7)
- Burkholderia orbicola (strain MC0-3): ligA (B1JUF5)
- Burkholderia pseudomallei (strain 1106a): ligA (A3NWN7)
- Burkholderia pseudomallei (strain 1710b): ligA (Q3JR23)
- Burkholderia pseudomallei (strain 668): ligA (A3NAV3)
- Burkholderia pseudomallei (strain K96243): ligA (Q63T07)
- Burkholderia thailandensis (strain ATCC 700388 / DSM 13276 / CCUG 48851 / CIP 106301 / E264): ligA (Q2SX03)
- Burkholderia vietnamiensis (strain G4 / LMG 22486) (Burkholderia cepacia (strain R1808)): ligA (A4JF81)
- Caldanaerobacter subterraneus subsp. tengcongensis (strain DSM 15242 / JCM 11007 / NBRC 100824 / MB4) (Thermoanaerobacter tengcongensis): ligA (Q8RC42)
- Caldicellulosiruptor bescii (strain ATCC BAA-1888 / DSM 6725 / KCTC 15123 / Z-1320) (Anaerocellum thermophilum): ligA (B9MK54)
- Caldicellulosiruptor saccharolyticus (strain ATCC 43494 / DSM 8903 / Tp8T 6331): ligA (A4XK85)
- Campylobacter concisus (strain 13826): ligA (A7ZED8)
- Campylobacter curvus (strain 525.92): ligA (A7GXS4)
- Campylobacter fetus subsp. fetus (strain 82-40): ligA (A0RPY7)
- Campylobacter hominis (strain ATCC BAA-381 / DSM 21671 / CCUG 45161 / LMG 19568 / NCTC 13146 / CH001A): ligA (A7I236)
- Campylobacter jejuni (strain RM1221): ligA (Q5HVI4)
- Campylobacter jejuni subsp. doylei (strain ATCC BAA-1458 / RM4099 / 269.97): ligA (A7H3U4)
- Campylobacter jejuni subsp. jejuni serotype O:2 (strain ATCC 700819 / NCTC 11168): ligA (Q0PAT1)
- Campylobacter jejuni subsp. jejuni serotype O:23/36 (strain 81-176): ligA (A1VYU6)
- Campylobacter jejuni subsp. jejuni serotype O:6 (strain 81116 / NCTC 11828): ligA (A8FL10)
- Campylobacter lari (strain RM2100 / D67 / ATCC BAA-1060): ligA (B9KG17)
- Carboxydothermus hydrogenoformans (strain ATCC BAA-161 / DSM 6008 / Z-2901): ligA (Q3AD38)
- Caulobacter sp. (strain K31): ligA (B0T1N5)
- Caulobacter vibrioides (strain ATCC 19089 / CIP 103742 / CB 15) (Caulobacter crescentus): ligA (Q9A842)
- Caulobacter vibrioides (strain NA1000 / CB15N) (Caulobacter crescentus): ligA (B8H5Y7)
- Cellvibrio japonicus (strain Ueda107) (Pseudomonas fluorescens subsp. cellulosa): ligA (B3PGQ8)
- Cereibacter sphaeroides (strain ATCC 17023 / DSM 158 / JCM 6121 / CCUG 31486 / LMG 2827 / NBRC 12203 / NCIMB 8253 / ATH 2.4.1.) (Rhodobacter sphaeroides): ligA (Q3J355)
- Cereibacter sphaeroides (strain ATCC 17025 / ATH 2.4.3) (Rhodobacter sphaeroides): ligA (A4WRP6)
- Cereibacter sphaeroides (strain ATCC 17029 / ATH 2.4.9) (Rhodobacter sphaeroides): ligA (A3PJ74)
- Cereibacter sphaeroides (strain KD131 / KCTC 12085) (Rhodobacter sphaeroides): ligA (B9KRK2)
- Chelativorans sp. (strain BNC1): ligA (Q11GT5)
- Chlamydia abortus (strain DSM 27085 / S26/3) (Chlamydophila abortus): ligA (Q5L5Q2)
- Chlamydia caviae (strain ATCC VR-813 / DSM 19441 / 03DC25 / GPIC) (Chlamydophila caviae): ligA (Q822R2)
- Chlamydia felis (strain Fe/C-56) (Chlamydophila felis): ligA (Q254X9)
- Chlamydia muridarum (strain MoPn / Nigg): ligA (Q9PKP2)
- Chlamydia pneumoniae (Chlamydophila pneumoniae): ligA (Q9Z934)
- Chlamydia trachomatis serovar A (strain ATCC VR-571B / DSM 19440 / HAR-13): ligA (Q3KMM3)
- Chlamydia trachomatis serovar D (strain ATCC VR-885 / DSM 19411 / UW-3/Cx): ligA (O84148)
- Chlamydia trachomatis serovar L2 (strain ATCC VR-902B / DSM 19102 / 434/Bu): ligA (B0B9Q4)
- Chlamydia trachomatis serovar L2b (strain UCH-1/proctitis): ligA (B0BBD3)
- Chlorobaculum parvum (strain DSM 263 / NCIMB 8327) (Chlorobium vibrioforme subsp. thiosulfatophilum): ligA (B3QLI5)
- Chlorobaculum tepidum (strain ATCC 49652 / DSM 12025 / NBRC 103806 / TLS) (Chlorobium tepidum): ligA (Q8KF74)
- Chlorobium chlorochromatii (strain CaD3): ligA (Q3ATX4)
- Chlorobium limicola (strain DSM 245 / NBRC 103803 / 6330): ligA (B3EFT6)
- Chlorobium luteolum (strain DSM 273 / BCRC 81028 / 2530) (Pelodictyon luteolum): ligA (Q3B278)
- Chlorobium phaeobacteroides (strain BS1): ligA (B3EM49)
- Chlorobium phaeobacteroides (strain DSM 266 / SMG 266 / 2430): ligA (A1BDQ5)
- Chlorobium phaeovibrioides (strain DSM 265 / 1930) (Prosthecochloris vibrioformis (strain DSM 265)): ligA (A4SG85)
- Chloroflexus aggregans (strain MD-66 / DSM 9485): ligA (B8GAC1)
- Chloroflexus aurantiacus (strain ATCC 29364 / DSM 637 / Y-400-fl): ligA (B9LHI6)
- Chloroflexus aurantiacus (strain ATCC 29366 / DSM 635 / J-10-fl): ligA (A9WCA1)
- Chloroherpeton thalassium (strain ATCC 35110 / GB-78): ligA (B3QSH0)
- Christiangramia forsetii (strain DSM 17595 / CGMCC 1.15422 / KT0803) (Gramella forsetii): ligA (A0LZ23)
- Chromobacterium violaceum (strain ATCC 12472 / DSM 30191 / JCM 1249 / CCUG 213 / NBRC 12614 / NCIMB 9131 / NCTC 9757 / MK): ligA (Q7NR81)
- Chromohalobacter israelensis (strain ATCC BAA-138 / DSM 3043 / CIP 106854 / NCIMB 13768 / 1H11) (Chromohalobacter salexigens): ligA (Q1QZP4), ligB (Q1QXD7)
- Citrifermentans bemidjiense (strain ATCC BAA-1014 / DSM 16622 / JCM 12645 / Bem) (Geobacter bemidjiensis): ligA (B5EIJ0)
- Citrobacter koseri (strain ATCC BAA-895 / CDC 4225-83 / SGSC4696): ligA (A8ADI2), ligB (A8ARN4)
- Clavibacter michiganensis subsp. michiganensis (strain NCPPB 382): ligA (A5CQU5)
- Clavibacter sepedonicus (Clavibacter michiganensis subsp. sepedonicus): ligA (B0RGA7)
- Clostridioides difficile (strain 630) (Peptoclostridium difficile): ligA (Q180F3)
- Clostridium acetobutylicum (strain ATCC 824 / DSM 792 / JCM 1419 / IAM 19013 / LMG 5710 / NBRC 13948 / NRRL B-527 / VKM B-1787 / 2291 / W): ligA1 (Q97JS8), ligA2 (Q97FQ5)
- Clostridium beijerinckii (strain ATCC 51743 / NCIMB 8052) (Clostridium acetobutylicum): ligA (A6LQB0)
- Clostridium botulinum (strain 657 / Type Ba4): ligA (C3KUA1)
- Clostridium botulinum (strain ATCC 19397 / Type A): ligA (A7FYL7)
- Clostridium botulinum (strain Alaska E43 / Type E3): ligA (B2UZ23)
- Clostridium botulinum (strain Eklund 17B / Type B): ligA (B2TIZ7)
- Clostridium botulinum (strain Hall / ATCC 3502 / NCTC 13319 / Type A): ligA (A5I6Z7)
- Clostridium botulinum (strain Kyoto / Type A2): ligA (C1FLS8)
- Clostridium botulinum (strain Langeland / NCTC 10281 / Type F): ligA (A7GIK6)
- Clostridium botulinum (strain Loch Maree / Type A3): ligA (B1L1H3)
- Clostridium botulinum (strain Okra / Type B1): ligA (B1ING1)
- Clostridium kluyveri (strain ATCC 8527 / DSM 555 / NBRC 12016 / NCIMB 10680 / K1): ligA (A5N2X7)
- Clostridium kluyveri (strain NBRC 12016): ligA (B9DWM9)
- Clostridium novyi (strain NT): ligA (A0Q2Q3)
- Clostridium perfringens (strain 13 / Type A): ligA (Q8XI62)
- Clostridium perfringens (strain ATCC 13124 / DSM 756 / JCM 1290 / NCIMB 6125 / NCTC 8237 / Type A): ligA (Q0TN59)
- Clostridium perfringens (strain SM101 / Type A): ligA (Q0SQT6)
- Clostridium tetani (strain Massachusetts / E88): ligA (Q891I0)
- Colwellia psychrerythraea (strain 34H / ATCC BAA-681) (Vibrio psychroerythus): ligA (Q47YI0)
- Coprothermobacter proteolyticus (strain ATCC 35245 / DSM 5265 / OCM 4 / BT): ligA (B5Y6V5)
- Corynebacterium aurimucosum (strain ATCC 700975 / DSM 44827 / CIP 107346 / CN-1) (Corynebacterium nigricans): ligA (C3PFU5)
- Corynebacterium diphtheriae (strain ATCC 700971 / NCTC 13129 / Biotype gravis): ligA (Q6NHQ4)
- Corynebacterium efficiens (strain DSM 44549 / YS-314 / AJ 12310 / JCM 11189 / NBRC 100395): ligA (Q8FPZ7)
- Corynebacterium glutamicum (strain ATCC 13032 / DSM 20300 / JCM 1318 / BCRC 11384 / CCUG 27702 / LMG 3730 / NBRC 12168 / NCIMB 10025 / NRRL B-2784 / 534): ligA (Q8NR20)
- Corynebacterium glutamicum (strain R): ligA (A4QDK5)
- Corynebacterium jeikeium (strain K411): ligA (Q4JUL8)
- Corynebacterium urealyticum (strain ATCC 43042 / DSM 7109): ligA (B1VG01)
- Coxiella burnetii (strain CbuG_Q212) (Coxiella burnetii (strain Q212)): ligA (B6J1C6)
- Coxiella burnetii (strain CbuK_Q154) (Coxiella burnetii (strain Q154)): ligA (B6J878)
- Coxiella burnetii (strain Dugway 5J108-111): ligA (A9KCS0)
- Coxiella burnetii (strain RSA 331 / Henzerling II): ligA (A9NC33)
- Coxiella burnetii (strain RSA 493 / Nine Mile phase I): ligA (Q83DZ6)
- Crocosphaera subtropica (strain ATCC 51142 / BH68) (Cyanothece sp. (strain ATCC 51142)): ligA (B1WZL6)
- Cronobacter sakazakii (strain ATCC BAA-894) (Enterobacter sakazakii): ligA (A7MKW4), ligB (A7MQB5)
- Cupriavidus metallidurans (strain ATCC 43123 / DSM 2839 / NBRC 102507 / CH34) (Ralstonia metallidurans): ligA (Q1LNG5)
- Cupriavidus necator (strain ATCC 17699 / DSM 428 / KCTC 22496 / NCIMB 10442 / H16 / Stanier 337) (Ralstonia eutropha): ligA (Q0KA11)
- Cupriavidus pinatubonensis (strain JMP 134 / LMG 1197) (Cupriavidus necator (strain JMP 134)): ligA (Q470D2)
- Cupriavidus taiwanensis (strain DSM 17343 / BCRC 17206 / CCUG 44338 / CIP 107171 / LMG 19424 / R1) (Ralstonia taiwanensis (strain LMG 19424)): ligA (B3R2C2)
- Cutibacterium acnes (strain DSM 16379 / KPA171202) (Propionibacterium acnes): ligA (Q6A7A2)
- Cyanothece sp. (strain PCC 7425 / ATCC 29141): ligA (B8HV17)
- Cytophaga hutchinsonii (strain ATCC 33406 / DSM 1761 / CIP 103989 / NBRC 15051 / NCIMB 9469 / D465): ligA (Q11VI1)
- Dechloromonas aromatica (strain RCB): ligA (Q47FA0)
- Dehalococcoides mccartyi (strain ATCC BAA-2100 / JCM 16839 / KCTC 5957 / BAV1): ligA (A5FRL4)
- Dehalococcoides mccartyi (strain ATCC BAA-2266 / KCTC 15142 / 195) (Dehalococcoides ethenogenes (strain 195)): ligA (Q3Z8W1)
- Dehalococcoides mccartyi (strain CBDB1): ligA (Q3ZX08)
- Deinococcus deserti (strain DSM 17065 / CIP 109153 / LMG 22923 / VCD115): ligA1 (C1D1Y6), ligA2 (C1CVC7)
- Deinococcus geothermalis (strain DSM 11300 / CIP 105573 / AG-3a): ligA (Q1J0I6)
- Deinococcus radiodurans (strain ATCC 13939 / DSM 20539 / JCM 16871 / CCUG 27074 / LMG 4051 / NBRC 15346 / NCIMB 9279 / VKM B-1422 / R1): ligA (Q9RSQ5)
- Delftia acidovorans (strain DSM 14801 / SPH-1): ligA (A9BZW4)
- Desulfatibacillum aliphaticivorans: ligA (B8FKD5)
- Desulfitobacterium hafniense (strain DSM 10664 / DCB-2): ligA (B8FP44)
- Desulfitobacterium hafniense (strain Y51): ligA (Q24QL5)
- Desulforamulus reducens (strain ATCC BAA-1160 / DSM 100696 / MI-1) (Desulfotomaculum reducens): ligA (A4J703)
- Desulforapulum autotrophicum (strain ATCC 43914 / DSM 3382 / VKM B-1955 / HRM2) (Desulfobacterium autotrophicum): ligA (C0QJ86)
- Desulforudis audaxviator (strain MP104C): ligA (B1I551)
- Desulfosudis oleivorans (strain DSM 6200 / JCM 39069 / Hxd3) (Desulfococcus oleovorans): ligA (A9A0L9)
- Desulfotalea psychrophila (strain LSv54 / DSM 12343): ligA (Q6API9)
- Desulfovibrio desulfuricans (strain ATCC 27774 / DSM 6949 / MB): ligA (B8J0Q0)
- Dichelobacter nodosus (strain VCS1703A): ligA (A5EVZ5)
- Dinoroseobacter shibae (strain DSM 16493 / NCIMB 14021 / DFL 12): ligA (A8LK52)
- Ectopseudomonas mendocina (strain ymp) (Pseudomonas mendocina): ligA (A4XVY5), ligB (A4XPF7)
- Ehrlichia canis (strain Jake): ligA (Q3YRC1)
- Ehrlichia chaffeensis (strain ATCC CRL-10679 / Arkansas): ligA (Q2GHG1)
- Ehrlichia ruminantium (strain Gardel): ligA (Q5FG20)
- Ehrlichia ruminantium (strain Welgevonden): ligA (Q5HAI7)
- Ehrlichia sennetsu (strain ATCC VR-367 / Miyayama) (Neorickettsia sennetsu): ligA (Q2GDR2)
- Elusimicrobium minutum (strain Pei191): ligA (B2KE31)
- Endomicrobium trichonymphae: ligA (B1H072)
- Enterobacter sp. (strain 638): ligA (A4WD23), ligB (A4W502)
- Enterococcus faecalis (strain ATCC 700802 / V583): ligA (Q837V6)
- Erwinia tasmaniensis (strain DSM 17950 / CFBP 7177 / CIP 109463 / NCPPB 4357 / Et1/99): ligA (B2VE40)
- Erythrobacter litoralis (strain HTCC2594): ligA (Q2N9V6)
- Escherichia coli (strain 55989 / EAEC): ligA (B7LCF6), ligB (B7L771)
- Escherichia coli (strain ATCC 8739 / DSM 1576 / NBRC 3972 / NCIMB 8545 / WDCM 00012 / Crooks): ligA (B1IX60), ligB (B1IYV3)
- Escherichia coli (strain K12 / DH10B): ligA (B1XA82), ligB (B1X980)
- Escherichia coli (strain K12 / MC4100 / BW2952): ligB (C4ZXN9)
- Escherichia coli (strain K12): ligA (P15042), ligB (P25772)
- Escherichia coli (strain SE11): ligA (B6I4Y8)
- Escherichia coli (strain SMS-3-5 / SECEC): ligA (B1LMK5), ligB (B1LK84)
- Escherichia coli (strain UTI89 / UPEC): ligA (Q1R8W1), ligB (Q1R4U5)
- Escherichia coli O127:H6 (strain E2348/69 / EPEC): ligA (B7UGB2), ligB (B7UM69)
- Escherichia coli O139:H28 (strain E24377A / ETEC): ligA (A7ZPL2), ligB (A7ZTJ9)
- Escherichia coli O157:H7: ligA (Q8XBL5), ligB (Q8XD89)
- Escherichia coli O157:H7 (strain EC4115 / EHEC): ligA (B5YZV8), ligB (B5YWE6)
- Escherichia coli O17:K52:H18 (strain UMN026 / ExPEC): ligA (B7N602), ligB (B7NEV1)
- Escherichia coli O1:K1 / APEC: ligA (A1ADS8), ligB (A1AHH8)
- Escherichia coli O45:K1 (strain S88 / ExPEC): ligA (B7MHR5), ligB (B7MFK8)
- Escherichia coli O6:H1 (strain CFT073 / ATCC 700928 / UPEC): ligA (Q8FFC1), ligB (Q8FC83)
- Escherichia coli O6:K15:H31 (strain 536 / UPEC): ligA (Q0TF55), ligB (Q0TBG2)
- Escherichia coli O7:K1 (strain IAI39 / ExPEC): ligA (B7NPU7), ligB (B7NQ11)
- Escherichia coli O8 (strain IAI1): ligA (B7M6S1), ligB (B7M4D2)
- Escherichia coli O81 (strain ED1a): ligA (B7MY64), ligB (B7N287)
- Escherichia coli O9:H4 (strain HS): ligA (A8A2Q7), ligB (A8A6A9)
- Escherichia fergusonii (strain ATCC 35469 / DSM 13698 / CCUG 18766 / IAM 14443 / JCM 21226 / LMG 7866 / NBRC 102419 / NCTC 12128 / CDC 0568-73): ligA (B7LL73)
- Exiguobacterium artemiae (strain DSM 17290 / CCUG 55495 / CIP 109462 / JCM 13490 / 255-15) (Exiguobacterium sibiricum): ligA (B1YJ17)
- Fervidobacterium nodosum (strain ATCC 35602 / DSM 5306 / Rt17-B1): ligA (A7HJG6)
- Finegoldia magna (strain ATCC 29328 / DSM 20472 / WAL 2508) (Peptostreptococcus magnus): ligA (B0RZW0)
- Flavobacterium johnsoniae (strain ATCC 17061 / DSM 2064 / JCM 8514 / BCRC 14874 / CCUG 350202 / NBRC 14942 / NCIMB 11054 / UW101) (Cytophaga johnsonae): ligA (A5FE87)
- Flavobacterium psychrophilum (strain ATCC 49511 / DSM 21280 / CIP 103535 / JIP02/86): ligA (A6H0N9)
- Francisella philomiragia subsp. philomiragia (strain ATCC 25017 / CCUG 19701 / FSC 153 / O#319-036): ligA (B0TY02)
- Francisella tularensis subsp. holarctica (strain FTNF002-00 / FTA): ligA (A7NB34)
- Francisella tularensis subsp. holarctica (strain LVS): ligA (Q2A4C4)
- Francisella tularensis subsp. holarctica (strain OSU18): ligA (Q0BMQ3)
- Francisella tularensis subsp. mediasiatica (strain FSC147): ligA (B2SFT1)
- Francisella tularensis subsp. novicida (strain ATCC 15482 / CCUG 33449 / U112): ligA (A0Q7L0)
- Francisella tularensis subsp. tularensis (strain FSC 198): ligA (Q14GL3)
- Francisella tularensis subsp. tularensis (strain SCHU S4 / Schu 4): ligA (Q5NF60)
- Francisella tularensis subsp. tularensis (strain WY96-3418): ligA (A4IWW8)
- Frankia alni (strain DSM 45986 / CECT 9034 / ACN14a): ligA (Q0RDH8)
- Frankia casuarinae (strain DSM 45818 / CECT 9043 / HFP020203 / CcI3): ligA (Q2J6U3)
- Fusobacterium nucleatum subsp. nucleatum (strain ATCC 25586 / DSM 15643 / BCRC 10681 / CIP 101130 / JCM 8532 / KCTC 2640 / LMG 13131 / VPI 4355): ligA (Q8RI94)
- Gemmatimonas aurantiaca (strain DSM 14586 / JCM 11422 / NBRC 100505 / T-27): ligA (C1A6H2)
- Geobacillus kaustophilus (strain HTA426): ligA (Q5L3B9)
- Geobacillus stearothermophilus (Bacillus stearothermophilus): ligA (O87703)
- Geobacillus thermodenitrificans (strain NG80-2): ligA (A4IJY6)
- Geobacter metallireducens (strain ATCC 53774 / DSM 7210 / GS-15): ligA (Q39S28)
- Geobacter sulfurreducens (strain ATCC 51573 / DSM 12127 / PCA): ligA (Q74ER9)
- Geotalea daltonii (strain DSM 22248 / JCM 15807 / FRC-32) (Geobacter daltonii): ligA (B9M861)
- Geotalea uraniireducens (strain Rf4) (Geobacter uraniireducens): ligA (A5GA98)
- Gillisella ampelina (strain ATCC BAA-846 / DSM 112012 / S4) (Agrobacterium vitis): ligA (B9JY41)
- Glaesserella parasuis serovar 5 (strain SH0165) (Haemophilus parasuis): ligA (B8F314)
- Gloeobacter violaceus (strain ATCC 29082 / PCC 7421): ligA (Q7NMN8)
- Gloeothece citriformis (strain PCC 7424) (Cyanothece sp. (strain PCC 7424)): ligA (B7K8U0)
- Gluconacetobacter diazotrophicus (strain ATCC 49037 / DSM 5601 / CCUG 37298 / CIP 103539 / LMG 7603 / PAl5): ligA (A9H0L6)
- Gluconobacter oxydans (strain 621H) (Gluconobacter suboxydans): ligA (Q5FUI5)
- Granulibacter bethesdensis (strain ATCC BAA-1260 / CGDNIH1): ligA (Q0BV35)
- Haemophilus ducreyi (strain 35000HP / ATCC 700724): ligA (Q7VMX7)
- Haemophilus influenzae (strain 86-028NP): ligA (Q4QLJ0)
- Haemophilus influenzae (strain ATCC 51907 / DSM 11121 / KW20 / Rd): ligA (P43813)
- Haemophilus influenzae (strain PittEE): ligA (A5UD04)
- Haemophilus influenzae (strain PittGG): ligA (A5UIM6)
- Hahella chejuensis (strain KCTC 2396): ligA (Q2SD47)
- Halalkalibacterium halodurans (strain ATCC BAA-125 / DSM 18197 / FERM 7344 / JCM 9153 / C-125) (Bacillus halodurans): ligA (Q9KF37)
- Haloarcula marismortui (strain ATCC 43049 / DSM 3752 / JCM 8966 / VKM B-1809) (Halobacterium marismortui): ligA (Q5UY84)
- Haloferax volcanii (strain ATCC 29605 / DSM 3757 / JCM 8879 / NBRC 14742 / NCIMB 2012 / VKM B-1768 / DS2) (Halobacterium volcanii): ligN (D4GY98)
- Haloquadratum walsbyi (strain DSM 16790 / HBSQ001): ligA (Q18E49)
- Halorhodospira halophila (strain DSM 244 / SL1) (Ectothiorhodospira halophila (strain DSM 244 / SL1)): ligA (A1WY80)
- Halorubrum lacusprofundi (strain ATCC 49239 / DSM 5036 / JCM 8891 / ACAM 34): ligA (B9LU22)
- Halothermothrix orenii (strain H 168 / OCM 544 / DSM 9562): ligA (B8D122)
- Hamiltonella defensa subsp. Acyrthosiphon pisum (strain 5AT): ligA (C4K4K4)
- Helicobacter acinonychis (strain Sheeba): ligA (Q17XL1)
- Helicobacter hepaticus (strain ATCC 51449 / 3B1): ligA (Q7VF74)
- Helicobacter pylori (strain ATCC 700392 / 26695) (Campylobacter pylori): ligA (O25336)
- Helicobacter pylori (strain DSM 105292 / G27): ligA (B5Z6Y6)
- Helicobacter pylori (strain HPAG1): ligA (Q1CTQ9)
- Helicobacter pylori (strain J99 / ATCC 700824) (Campylobacter pylori J99): ligA (Q9ZLM1)
- Helicobacter pylori (strain P12): ligA (B6JLJ9)
- Helicobacter pylori (strain Shi470): ligA (B2UTL2)
- Heliobacterium modesticaldum (strain ATCC 51547 / Ice1): ligA (B0TDL0)
- Herminiimonas arsenicoxydans: ligA (A4G4R4)
- Herpetosiphon aurantiacus (strain ATCC 23779 / DSM 785 / 114-95): ligA (A9AXP4)
- Histophilus somni (strain 129Pt) (Haemophilus somnus): ligA (Q0I2H6)
- Histophilus somni (strain 2336) (Haemophilus somnus): ligA (B0USD9)
- Hydrogenobaculum sp. (strain Y04AAS1): ligA (B4U8X0)
- Hydrogenovibrio crunogenus (strain DSM 25203 / XCL-2) (Thiomicrospira crunogena): ligA (Q31G89)
- Hyphomonas neptunium (strain ATCC 15444): ligA (Q0C577)
- Idiomarina loihiensis (strain ATCC BAA-735 / DSM 15497 / L2-TR): ligA (Q5QUK1)
- Invertebrate iridescent virus 3 (IIV-3) (Mosquito iridescent virus): IIV3-052L (Q197A8)
- Invertebrate iridescent virus 6 (IIV-6) (Chilo iridescent virus): IIV6-205R (Q91FW5)
- Jannaschia sp. (strain CCS1): ligA (Q28PE1)
- Janthinobacterium sp. (strain Marseille) (Minibacterium massiliensis): ligA (A6SZQ8)
- Kineococcus radiotolerans (strain ATCC BAA-149 / DSM 14245 / SRS30216): ligA (A6W7L4)
- Klebsiella pneumoniae subsp. pneumoniae (strain ATCC 700721 / MGH 78578): ligA (A6TC47), ligB (A6TFP6)
- Klebsiella variicola (strain 342) (Klebsiella pneumoniae): ligA (B5XVT4), ligB (B5XTF0)
- Kocuria rhizophila (strain ATCC 9341 / DSM 348 / NBRC 103217 / DC2201): ligA (B2GL64)
- Koribacter versatilis (strain Ellin345): ligA (Q1IHJ4)
- Lachnoclostridium phytofermentans (strain ATCC 700394 / DSM 18823 / ISDg) (Clostridium phytofermentans): ligA (A9KPL0)
- Lacticaseibacillus casei (strain BL23) (Lactobacillus casei): ligA (B3WD54)
- Lacticaseibacillus paracasei (strain ATCC 334 / BCRC 17002 / CCUG 31169 / CIP 107868 / KCTC 3260 / NRRL B-441) (Lactobacillus paracasei): ligA (Q03AC3)
- Lactiplantibacillus plantarum (strain ATCC BAA-793 / NCIMB 8826 / WCFS1) (Lactobacillus plantarum): ligA (Q88XQ0)
- Lactobacillus acidophilus (strain ATCC 700396 / NCK56 / N2 / NCFM): ligA (Q5FLL4)
- Lactobacillus delbrueckii subsp. bulgaricus (strain ATCC 11842 / DSM 20081 / BCRC 10696 / JCM 1002 / NBRC 13953 / NCIMB 11778 / NCTC 12712 / WDCM 00102 / Lb 14): ligA (Q1GBF7)
- Lactobacillus delbrueckii subsp. bulgaricus (strain ATCC BAA-365 / Lb-18): ligA (Q04BW0)
- Lactobacillus gasseri (strain ATCC 33323 / DSM 20243 / BCRC 14619 / CIP 102991 / JCM 1131 / KCTC 3163 / NCIMB 11718 / NCTC 13722 / AM63): ligA (Q041K2)
- Lactobacillus helveticus (strain DPC 4571): ligA (A8YTZ3)
- Lactobacillus johnsonii (strain CNCM I-12250 / La1 / NCC 533): ligA (Q74I49)
- Lactococcus lactis subsp. cremoris (strain MG1363): ligA (A2RIF3)
- Lactococcus lactis subsp. cremoris (strain SK11): ligA (Q031P9)
- Lactococcus lactis subsp. lactis (strain IL1403) (Streptococcus lactis): ligA (Q9CIE4)
- Laribacter hongkongensis (strain HLHK9): ligA (C1D4R5)
- Latilactobacillus sakei subsp. sakei (strain 23K) (Lactobacillus sakei subsp. sakei): ligA (Q38VC5)
- Lawsonia intracellularis (strain PHE/MN1-00): ligA (Q1MRS8)
- Legionella pneumophila (strain Corby): ligA (A5IFV1)
- Legionella pneumophila (strain Lens): ligA (Q5WXV3)
- Legionella pneumophila (strain Paris): ligA (Q5X6E6)
- Legionella pneumophila subsp. pneumophila (strain Philadelphia 1 / ATCC 33152 / DSM 7513): ligA (Q5ZWX6)
- Leifsonia xyli subsp. xyli (strain CTCB07): ligA (Q6AEE5)
- Leptospira biflexa serovar Patoc (strain Patoc 1 / ATCC 23582 / Paris): ligA (B0SKC1)
- Leptospira biflexa serovar Patoc (strain Patoc 1 / Ames): ligA (B0SA75)
- Leptospira borgpetersenii serovar Hardjo-bovis (strain JB197): ligA (Q04W02)
- Leptospira borgpetersenii serovar Hardjo-bovis (strain L550): ligA (Q04XH0)
- Leptospira interrogans serogroup Icterohaemorrhagiae serovar Lai (strain 56601): ligA (Q8EYU4)
- Leptospira interrogans serogroup Icterohaemorrhagiae serovar copenhageni (strain Fiocruz L1-130): ligA (Q72MA6)
- Leptothrix cholodnii (strain ATCC 51168 / LMG 8142 / SP-6) (Leptothrix discophora (strain SP-6)): ligA (B1Y6D4)
- Leuconostoc citreum (strain KM20): ligA (B1MXQ8)
